Causal activity model. Organism: Danio rerio.

1. activity of st14a [PMID 37566613]
   is causally upstream of or within cell aggregation [PMID 37566613]

Gene products: st14a

Model: Pre-neoplasm epidermal cell aggregation enabled by st14a Drer